A pathway in Paullinia cupana.

Interactions (the order is not curated; it follows the arrows of the diagram):
1. Xanthine => 3-methylxanthine (catalysed by PcCS1)
2. 3-methylxanthine => Theobromine (catalysed by PcCS2)
3. Theobromine => caffeine (catalysed by PcCS)

Metabolites: Xanthine, 3-methylxanthine, caffeine, Theobromine

Pathway name: Caffeine synthesis
Paullinia cupana pathway, WikiPathways WP5590
Classified as: classic metabolic pathway

Paullinia cupana caffeine synthesis pathway, describing the conversion of xanthine to caffeine.

Literature for components:
- Xanthine: PMID 27638206, 33662138
- PcCS: PMID 27638206, 33662138
- 3-methylxanthine: PMID 27638206, 33662138
- caffeine: PMID 27638206, 33662138
- Theobromine: PMID 27638206, 33662138
- PcCS1: PMID 27638206, 33662138
- PcCS2: PMID 27638206, 33662138
References:
- O'Donnell AJ et al. (2021) Convergent Biochemical Pathways for Xanthine Alkaloid Production in Plants Evolved from Ancestral Enzymes with Different Catalytic Properties. Mol Biol Evol. PMID 33662138
- Huang R et al. (2016) Convergent evolution of caffeine in plants by co-option of exapted ancestral enzymes. Proc Natl Acad Sci U S A. PMID 27638206